MNXR202695: reaction in the MetaNetX namespace

Reaction: sn-glycero-3-phospho-(1'-sn-glycerol) + 1-(9Z-octadecenoyl)-sn-glycero-3-phospho-(3'-(9Z-octadecenoyl)-1'-sn-glycerol) = 2 1-(9Z-octadecenoyl)-sn-glycero-3-phospho-(1'-sn-glycerol)
Mass and charge balanced.

The same reaction in each source database:
- Rhea 77599: 2 1-(9Z-octadecenoyl)-sn-glycero-3-phospho-(1'-sn-glycerol) = 1-(9Z-octadecenoyl)-sn-glycero-3-phospho-(3'-(9Z-octadecenoyl)-1'-sn-glycerol) + sn-glycero-3-phospho-(1'-sn-glycerol)
